Abnormal signaling pathways contribute to the pathogenesis of uLMS
Comprehensive Review of Uterine Leiomyosarcoma: Pathogenesis, Diagnosis, Prognosis, and Targeted Therapy. Qiwei Yang, et al. Cells. 2024 Jul;13(13). PMC11240800, F2

Abnormal signaling pathways contribute to the pathogenesis of uLMS. Hedgehog pathway (left panel): The signaling pathway is activated by three hedgehog proteins (Hh): sonic hedgehog (Shh), Indian hedgehog (Ihh), and desert hedgehog (Dhh). Hh binds and inactivates a transmembrane protein PATCH. After the binding of Hh, PATCH is sent into the cell and degraded by the proteasome. The PATCH degradation activates Gli proteins, which translocate into the nucleus and switch on specific gene expressions. uLMS showed activated HH signaling. In vitro and in vivo studies demonstrated that targeting GLI with its inhibitor suppressed the uLMS growth. VEGF/VEGFR (middle panel): VEGF binds to the VEGF receptor and triggers the activation of downstream signaling, causing cell survival, vascular cell permeability, cytoskeleton rearrangement, cell migration, and cell proliferation. Targeting VEGF with aflibercept inhibited the uLMS growth. Homogenous recombination (right panel): HR comprises a series of interrelated pathways that repair DNA breaks and interstrand crosslinks. uLMS harbors frequent somatic homozygous BRCA2 deletion, leading to HR deficiency. PARPi competes with NAD+ at the catalytic domain of PARP to block PARP catalytic activity and the formation of PAR polymers, which suppress the DNA replication, DNA repair, chromatin remodeling, and gene transcription in the presence of BRCA 1/2 mutations, eventually causing cell death

Automatic matches of the figure's words to Homo sapiens gene names (unchecked): SMO, SRC, GRB2, SUFU
